Organism: Homo sapiens

Components:
1. BRD1 (Bromodomain-containing protein 1, UniProt O95696)
2. ING5 (Inhibitor of growth protein 5, UniProt Q8WYH8)
3. KAT6A (Histone acetyltransferase KAT6A, UniProt Q92794)
4. MEAF6 (Chromatin modification-related protein MEAF6, UniProt Q9HAF1)

Disease: Chromosomal aberrations involving KAT6A may be a cause of acute myeloid leukemias. Translocation t(8;16)(p11;p13) with CREBBP Translocation t(8;22)(p11;q13) with EP300. KAT6A-CREBBP may induce leukemia by inhibiting RUNX1-mediated transcription. Inversion inv(8)(p11;q13) generates the KAT6A-NCOA2 oncogene, which consists of the N-terminal part of KAT6A and the C-terminal part of NCOA2/TIF2. KAT6A-NCOA2 binds to CREBBP and disrupts its function in transcription activation. (EFO:0000222): Clonal expansion of myeloid blasts in bone marrow, blood, and other tissue. Myeloid leukemias develop from changes in cells that normally produce neutrophils; basophils;eosinophils; and monocytes.; A chromosomal aberration involving KAT6A is a cause of therapy-related myelodysplastic syndrome. Translocation t(2;8)(p23;p11.2) with ASXL2 generates a KAT6A-ASXL2 fusion protein (EFO:1000575): myelodysplastic syndromes (EFO:0000198) arising as a result of the mutagenic effect of chemotherapy agents and/or radiation that are used for the treatment of neoplastic or non-neoplastic disorders. Myelodysplastic syndrome is a clonal hematopoietic disorder characterized by dysplasia and ineffective hematopoiesis in one or more of the hematopoietic cell lines. The dysplasia may be accompanied by an increase in myeloblasts, but the number is less than 20%, which, according to the WHO guidelines, is the requisite threshold for the diagnosis of acute myeloid leukemia. It may occur de novo or as a result of exposure to alkylating agents and/or radiotherapy; Intellectual disability, autosomal dominant 32 (HP:0001249): previously referred to as mental retardation, a disorder characterized by significantly below average general intellectual functioning associated with impairments in adaptive behavior and manifested during the developmental period. MRD32 patients manifest intellectual disability, dysmorphic facial features, delayed psychomotor development, and lack of speech.
EC: 2.3.1.48
Reactome: R-HSA-3318490
hu.MAP: huMAP3_03602.1, huMAP3_08842.1
Evidence: biological system reconstruction evidence based on inference from background scientific knowledge used in manual assertion (ECO:0005547)
References: PMID 16387653, PMID 18794358, PMID 24633655

Complex: MOZ2 histone acetyltransferase complex
Complex Portal accession: CPX-733
Also called: BRL:ING5:KAT6A:MEAF6 complex; BRD1:ING5:KAT6A:CENP-28 complex; BRD1:ING5:KAT6A:EAF6 complex; BRD1:ING5:MOZ:MEAF6 complex; BRD1:ING5:MYST3:MEAF6 complex; BRD1:ING5:RUNXBP2:MEAF6 complex; BRD1:ING5:ZNF220:MEAF6 complex; MOZ HAT complex; BRPF2:ING5:KAT6A:MEAF6 complex

Regulates chromatin modification and structure via histone acetylation. The MOZ2 complex is a histone H4-specific acetyltransferase which acetylates free histones H3, H4, H2A and H2B and has been shown to control expression of HOX genes. The complex is a strong co-activator of the RUNX transcription factors, the master regulators of hematopoiesis and is required for the development and maintenance of hematopoietic stem cells.

Properties: The BRD1 subunit acts as a scaffold protein for this complex. The ING5 subunit has a PHD-type zinc finger that mediates binding to histone H3 methylated at lysine 4 (H3K4me3), which appears to stimulate the activity of this complex. Histone acetylation by KAT6A increases the affinity of the MOZ HAT complex for chromatin through binding of the BRD1 bromodomain and KAT6A PHD12 to the acetyllysine modifications, thus creating a positive feedback loop, increasing acetylation of chromatin and up-regulating gene expression.

Gene Ontology: MOZ/MORF histone acetyltransferase complex (GO:0070776); histone acetyltransferase activity (GO:0004402); regulation of transcription, DNA-templated (GO:0006355); nucleus (GO:0005634); regulation of hemopoiesis (GO:1903706); regulation of developmental process (GO:0050793)